Ortholog: acetyl-CoA acyltransferase
KEGG ortholog K00632
Symbol: fadA, fadI
EC: 2.3.1.16

[Reactions catalysed]
2 Acetyl-CoA <=> CoA + Acetoacetyl-CoA (R00238)
Succinyl-CoA + Acetyl-CoA <=> CoA + 3-Oxoadipyl-CoA (R00829)
Propanoyl-CoA + Acetyl-CoA <=> CoA + 2-Methylacetoacetyl-CoA (R00927)
Acetyl-CoA + Butanoyl-CoA <=> CoA + 3-Oxohexanoyl-CoA (R01177)
Octanoyl-CoA + Acetyl-CoA <=> CoA + 3-Oxodecanoyl-CoA (R03778)
Lauroyl-CoA + Acetyl-CoA <=> CoA + 3-Oxotetradecanoyl-CoA (R03858)
Tetradecanoyl-CoA + Acetyl-CoA <=> CoA + 3-Oxopalmitoyl-CoA (R03991)
Propanoyl-CoA + Chenodeoxycholoyl-CoA <=> CoA + 3alpha,7alpha-Dihydroxy-5beta-cholestanoyl-CoA (R04546)
Decanoyl-CoA + Acetyl-CoA <=> CoA + 3-Oxododecanoyl-CoA (R04742)
Hexanoyl-CoA + Acetyl-CoA <=> CoA + 3-Oxooctanoyl-CoA (R04747)
Benzoylacetyl-CoA + CoA <=> Benzoyl-CoA + Acetyl-CoA (R05506)
3-Oxopimeloyl-CoA + CoA <=> Glutaryl-CoA + Acetyl-CoA (R05586)
OPC6-CoA + Acetyl-CoA <=> CoA + 3-Oxo-OPC8-CoA (R07891)
OPC4-CoA + Acetyl-CoA <=> CoA + 3-Oxo-OPC6-CoA (R07895)
(+)-7-Isojasmonic acid CoA + Acetyl-CoA <=> CoA + 3-Oxo-OPC4-CoA (R07899)
7-Methyl-3-oxo-6-octenoyl-CoA + CoA <=> 5-Methylhex-4-enoyl-CoA + Acetyl-CoA (R08091)
5-Methyl-3-oxo-4-hexenoyl-CoA + CoA <=> 3-Methylcrotonyl-CoA + Acetyl-CoA (R08095)
3,24-Dioxocholest-4-en-26-oyl-CoA + CoA <=> 3-Oxochol-4-en-24-oyl-CoA + Propanoyl-CoA (R13467)
3,22-Dioxochol-4-en-24-oyl-CoA + CoA <=> 3-Oxopregnene-20-carboxyl-CoA + Acetyl-CoA (R13471)
3-[(3aS,4S,5R,7aS)-5-Hydroxy-7a-methyl-1-oxooctahydro-1H-inden-4-yl]-3-oxopropanoyl-CoA + CoA <=> (3aS,4S,5R,7aS)-5-Hydroxy-7a-methyl-1-oxooctahydro-1H-indene-4-carboxyl-CoA + Acetyl-CoA (R13479)
9-Carboxy-6-methyl-3,7-dioxononanoyl-CoA + CoA <=> 7-Carboxy-4-methyl-5-oxoheptanoyl-CoA + Acetyl-CoA (R13483)

[Pathways]
Fatty acid degradation (map00071)
Valine, leucine and isoleucine degradation (map00280)
Benzoate degradation (map00362)
alpha-Linolenic acid metabolism (map00592)
Ethylbenzene degradation (map00642)
Pinene, camphor and geraniol degradation (map00907)
Steroid degradation (map00984)
Metabolic pathways (map01100)
Biosynthesis of secondary metabolites (map01110)
Microbial metabolism in diverse environments (map01120)
Fatty acid metabolism (map01212)

[Modules]
beta-Oxidation (M00087)

[Functional classification]
Enzymes > 2. Transferases > 2.3  Acyltransferases > 2.3.1  Transferring groups other than aminoacyl groups > 2.3.1.16  acetyl-CoA C-acyltransferase

[Genes in model organisms]
Escherichia coli K-12 MG1655: fadI, fadA
Bacillus subtilis subsp. subtilis 168: yusK
Mycobacterium tuberculosis H37Rv: ltp1, fadA5, fadA6
Pseudomonas aeruginosa PAO1: PA2940, foaB, PA3454

[Cross-references]
COG: COG0183
GO: 0003988

[References]
Yang SY and Elzinga M. Association of both enoyl coenzyme A hydratase and 3-hydroxyacyl coenzyme A epimerase with an active site in the amino-terminal domain of the multifunctional fatty acid oxidation protein from Escherichia coli. J Biol Chem 268:6588-92 (1993) PMID:8454629
Snell KD et al. YfcX enables medium-chain-length poly(3-hydroxyalkanoate) formation from fatty acids in recombinant Escherichia coli fadB strains. J Bacteriol 184:5696-705 (2002) doi:10.1128/JB.184.20.5696-5705.2002
Nesbitt NM et al. A thiolase of Mycobacterium tuberculosis is required for virulence and production of androstenedione and androstadienedione from cholesterol. Infect Immun 78:275-82 (2010) doi:10.1128/IAI.00893-09
